Differentially expressed in FDCP 8 homolog (gene DEF8, UniProt A5PJM7, BMDBP02307)

Organism: Bos taurus
Type: enzyme
General function: Involved in diacylglycerol binding
Specific function: Positively regulates lysosome peripheral distribution and ruffled border formation in osteoclasts. Involved in bone resorption.

Associated metabolites:
Zinc